a4b7 Integrin signaling
Source: NCI Pathway Interaction Database, through Pathway Commons. Organism: Homo sapiens.
Genes (7): ITGA4, ITGB1, ITGB7, MADCAM1, PTK2, RHOA, VCAM1
Small molecules (1): GTP
The pairs below are inferred automatically from reactions and complexes. Any citations are for those, not for the pair itself.

Network:
- GTP affects ITGA4 [PMID 7511642, 7687523, 8912000, 9233649, 9655832, 10508262 and 1 more]; ITGB7, MADCAM1 [PMID 7511642, 7687523, 8912000, 9233649, 9655832, 10508262].
- RHOA changes the state of ITGA4, ITGB7, MADCAM1 [PMID 7511642, 7687523, 8912000, 9233649, 9655832, 10508262].
- ITGA4 controls phosphorylation of PTK2 [PMID 7510708, 7527052, 7532550, 8634433, 10196194, 10807867 and 1 more].
- ITGB7 controls phosphorylation of PTK2 [PMID 7510708, 7527052, 8634433, 10196194, 10807867].
- Found in complexes with one another: ITGA4, ITGB7, MADCAM1 [PMID 12297042, 14681455, 19693543, 22232704].
- Found in complexes with one another: ITGB1, VCAM1 [PMID 10209034, 10623819].